LEC1, nuclear transcription factor Y subunit B-9 (Arabidopsis thaliana)

Lipid-related gene in the LIPID MAPS Proteome Database (LMP010684). Gene ID 838800. UniProt Q9SFD8.

Synonyms: EMB 212; EMB212; EMBRYO DEFECTIVE 212; LEAFY COTYLEDON 1; LEC1; NF-YB9; NUCLEAR FACTOR Y; SUBUNIT B9; T26F17.20; T26F17_20
Summary: Transcriptional activator of genes required for both embryo maturation and cellular differentiation. Sequence is similar to HAP3 subunit of the CCAAT-box binding factor. HAP3 subunit is divided into three domains: an amino-terminal A domain, a central B domain, and a carboxyl-terminal C domain. LEC1 shared high similarity with other HAP3 homologs only in central, B domain. LEC1 is required for the specification of cotyledon identity and the completion of embryo maturation. It was sufficient to induce embryogenic programs in vegetative cells, suggesting that LEC1 is a major embryonic regulator that mediates the switch between embryo and vegetative development. Mutants are desiccation intolerant, have trichomes on cotyledons and exhibit precocious meristem activation. Levels of the ABI3 and FUS3 transcripts were significantly reduced in developing siliques of the lec1-1 mutants, indicating that LEC1 down-regulates FUS3 and ABI3.When LEC1 is overexpressed from an inducible promoter, the expression of numerous genes involved in fatty acid biosynthesis is increased suggesting a role in positive regulation of FA biosynthesis.
Disruption Phenotype: Altered response to blue light (BL) and abscisic acid (ABA). {ECO:0000269 PubMed:17322342}.
Function: Component of the NF-Y/HAP transcription factor complex. The NF-Y complex stimulates the transcription of various genes by recognizing and binding to a CCAAT motif in promoters. Acts as a central regulator of the embryogenesis. Required for the speciation of cotyledon identity and the completion of embryo maturation. Controls seed storage protein genes through the regulation of FUS3 and ABI3. Involved in the blue light (BL) and abscisic acid (ABA) signaling pathways. {ECO:0000269 PubMed:12578989, ECO:0000269 PubMed:15695450, ECO:0000269 PubMed:17322342, ECO:0000269 PubMed:9657152}.
Similarity: Belongs to the NFYB/HAP3 subunit family. {ECO:0000305}.
Subcellular Location: Nucleus {ECO:0000305}.
Subunit: Heterotrimeric transcription factor composed of three components, NF-YA, NF-YB and NF-YC. NF-YB and NF-YC must interact and dimerize for NF-YA association and DNA binding (By similarity). Interacts with PRN1. {ECO:0000250, ECO:0000269 PubMed:17322342}.
Tissue Specificity: Expressed in green siliques. Present in etiolated seedlings. {ECO:0000269 PubMed:11250072, ECO:0000269 PubMed:17322342}.
Reactome pathways: Activation of gene expression by SREBF (SREBP); ATF6-alpha activates chaperone genes; PPARA activates gene expression
GO function: sequence-specific DNA binding (IEA); sequence-specific DNA binding transcription factor activity (ISS)
GO process: abscisic acid-activated signaling pathway (IMP); blue light signaling pathway (IMP); embryo development ending in seed dormancy (IMP); positive regulation of fatty acid biosynthetic process (IMP); positive regulation of transcription, DNA-templated (IDA); somatic embryogenesis (IMP); transcription, DNA-templated (IEA)
GO component: nucleus (IEA)
Domains: Histone-fold; Transcription factor CBF/NF-Y/archaeal histone; Transcription factor, NFYB/HAP3, conserved site